microRNA: dre-miR-30c-5p
Species: Danio rerio
Database: miRTarBase
Content: experimentally tested microRNA to target interactions; genes are those of the organism named

Repressed targets with strong evidence (1):
- smo (smoothened, frizzled class receptor): GFP reporter assay, Western blot; PMID 23755189
